# hsa-miR-29b-2*
Organism: Homo sapiens
Identifier: MIMAT0004515

Regulation collected from pathway and interaction resources:
EPAS1 (Endothelial PAS domain-containing protein 1) induces transcription of hsa-miR-29b-2* [TransmiR; PMID 23467423]
FOXA2 (Hepatocyte nuclear factor 3-beta) induces transcription of hsa-miR-29b-2* [TransmiR; PMID 24722248]
HIF1A (Hypoxia-inducible factor 1-alpha) induces transcription of hsa-miR-29b-2* [TransmiR; PMID 23467423]
MYC (Myc proto-oncogene protein) represses transcription of hsa-miR-29b-2* [TransmiR; PMID 18066065]
NFE2L2 (Nuclear factor erythroid 2-related factor 2) induces transcription of hsa-miR-29b-2* [TransmiR; PMID 25283360]
STAT3 (Signal transducer and activator of transcription 3) induces transcription of hsa-miR-29b-2* [TransmiR; PMID 26108174]
YBX1 (Y-box-binding protein 1) represses transcription of hsa-miR-29b-2* [TransmiR; PMID 26240386]